Relations of Homo sapiens FES in PhosphoSitePlus, through Pathway Commons

FES controls phosphorylation of BCR [PMID 8955135, 16497976, 18180459, 19605366, 20007894, 20736484 and 4 more]; NSF [PMID 15322554, 31194868].